MNXR159919: Long O-antigen consisting of 25 repeat units group O:39 to lipopolysaccharide ligase

Reaction: Periplasmic lipopolysaccharide group O:39 with a long O antigen polysaccharide (MNXM1092120) + undecaprenyl diphosphate (MNXM1364680) = Periplasmic O antigen group O:39 polysaccharide with a long chain length (25 repeat units) (MNXM1092328) + Core oligosaccharide lipid A (MNXM47647)
Not balanced or not checked.
Compounds:
- Periplasmic lipopolysaccharide group O:39 with a long O antigen polysaccharide (MNXM1092120; biggM:LPS39__L)
- undecaprenyl diphosphate (MNXM1364680; chebi:53042), C55H92O7P2, charge 0, SMILES CC(C)=CCCC(C)=CCCC(C)=CCCC(C)=CCCC(C)=CCCC(C)=CCCC(C)=CCCC(C)=CCCC(C)=CCCC(C)=CCCC(C)=CCOP(=O)(O)OP(=O)(O)O
- Periplasmic O antigen group O:39 polysaccharide with a long chain length (25 repeat units) (MNXM1092328; biggM:OA39__L)
- Core oligosaccharide lipid A (MNXM47647; biggM:colipa), C176H307N2O100P4, charge -7, SMILES CCCCCCCCCCCCCC(=O)OC(CCCCCCCCCCC)CC(=O)OC1C(NC(=O)CC(CCCCCCCCCCC)OC(=O)CCCCCCCCCCC)C(OCC2OC(OP(=O)([O-])O)C(NC(=O)CC(O)CCCCCCCCCCC)C(OC(=O)CC(O)CCCCCCCCCCC)C2O)OC(COC2(C(=O)[O-])CC(OC3(C(=O)[O-])CC(OC4(C(=O)[O-])CC(O)C(O)C(C(O)CO)O4)C(OC4OC(C)C(O)C(O)C4O)C(C(O)CO)O3)C(OC3OC(C(O)CO)C(OP(=O)([O-])O)C(OC4OC(C(O)COC5OC(C(O)CO)C(O)C(O)C5O)C(OP(=O)([O-])O)C(OC5OC(COC6OC(CO)C(O)C(O)C6O)C(O)C(OC6OC(CO)C(O)C(O)C6OC6OC(COC7OC(C(O)CO)C(O)C(O)C7O)C(O)C(O)C6O)C5O)C4O)C3O)C(C(O)CO)O2)C1OP(=O)([O-])O

The same reaction in each source database:
- BiGG OA39LL (Long O-antigen consisting of 25 repeat units group O:39 to lipopolysaccharide ligase): H+ + Undecaprenyl diphosphate + Periplasmic lipopolysaccharide group O:39 with a long O antigen polysaccharide = Core oligosaccharide lipid A + Periplasmic O antigen group O:39 polysaccharide with a long chain length (25 repeat units)
